Compound: L-Galactono-1,5-lactone
KEGG compound C21955

[Properties]
- Formula: C6H10O6
- Exact mass: 178.0477
- Mol weight: 178.14

[Reactions]
- L-Galactono-1,5-lactone + H2O <=> L-Galactonate (R12155, EC 3.1.1.-)
- L-Galactose + NADP+ <=> L-Galactono-1,5-lactone + NADPH + H+ (R12156, EC 1.1.1.-)

[Pathways]
- Ascorbate and aldarate metabolism (map00053)
- Metabolic pathways (map01100)

[Cross-references]
- PubChem: 376218988
- ChEBI: 182410
